Candidate Homo sapiens genes, from OCR of the figure and alias matching: BCL2, BAX, PTEN
Candidate Mus musculus genes, from OCR of the figure and alias matching: Bcl2, Bax, Pten, oh

Caption: Natural products induced apoptosis through ROS pathway. (1) Crocin, (2) geraniin, (3) ziyuglycoside II, (4) hyperoside.
Paper: Promoting Apoptosis, a Promising Way to Treat Breast Cancer With Natural Products: A Comprehensive Review. Lie Yuan, et al. Front Pharmacol. 2021;12:801662. PMC8836889, F5
Pathway figure: Promoting Apoptosis, a Promising Way to Treat Breast Cancer With Natural Products: A Comprehensive Review
